Text mining of the figure suggests these Homo sapiens genes: TLR4, TRAF3, NLRP3, GSDMD

Caption: Pyroptosis signalling cascade in IHD involves a series of events. During ischaemic stress and the reperfusion period several DAMPs such as TNF‐α, HMGB1 and mtDNA bind to TLR4 on the plasma membrane. This interaction primes TLR4, leading to subsequent activation of the TLR4/MyD88/TAK1/NF‐κB signalling pathway. Activated NF‐κB translocases into the nucleus, resulting in the transcriptional upregulation of pro‐caspase 1, NLRP3, ASC, pro‐IL‐1β and pro‐IL‐18. NLRP3 recruits the adapter protein ASC, forming the NLRP3 inflammasome. mtROS and oxidised mtDNA can also directly interact with NLRP3, facilitating the assembly of the inflammasome and the subsequent activation of caspase 1. Assembly of the NLRP3 inflammasome causes the cleavage of procaspase 1 into its active form, cleaved caspase 1. Once activated, caspase 1 further cleaves pro‐IL‐1β into IL‐1β and pro‐IL‐18 into IL‐18. Cleaved caspase 1 also proteolytically cleaves GSDMD into GSDMD‐NT. GSDMD‐NT undergoes oligomerisation and translocates to the inner leaflet of the plasma membrane, leading to the formation of GSDMD‐NT transmembrane pores. These pores allow for the influx of extracellular substances (e.g., extracellular Ca2+ and H2O) and the efflux of intracellular components (e.g., IL‐1β, IL‐18 and K+), ultimately culminating in pyroptosis execution. Consequently, IHD‐mediated myocardial pyroptosis results in myocardial cell death, inflammation, cardiac injury, adverse cardiac remodelling, contractile dysfunction and the development of heart failure. ASC, apoptosis‐associated speck‐like protein containing a CARD; DAMPs, damage‐associated molecular patterns; ECM, extracellular matrix; GSDMD, gasdermin D; GSDMD‐NT, N‐terminal domain of gasdermin D; IHD, ischaemic heart disease; IKKα/β, IKKalpha kinase α/β; IL‐18, interleukin‐18; IL‐1β, interleukin 1β; Myd88, myeloid differentiation factor 88; NF‐κB, nuclear factor kappa B; NLRP3, nucleotide‐binding domain, leucine‐rich‐containing family, pyrin domain‐containing‐3; TAK1, transforming growth factor‐β activated kinase 1; TRAF3, tumour necrosis factor receptor‐associated factor 3
Paper: Therapeutic Potential of Gasdermin D‐Mediated Myocardial Pyroptosis in Ischaemic Heart Disease: Expanding the Paradigm From Bench to Clinical Insights. Chanon Piamsiri, et al. J Cell Mol Med. 2025 Feb;29(3). PMC11810530, F1
Pathway figure: Pyroptosis signalling cascade in IHD involves a series of events
